Organism: Mycobacterium tuberculosis H37Rv
Source: Abasy Atlas

Repressed targets (1):
- Rv2913c, D-amino acid aminohydrolase: weak evidence

Regulon: Rv2912c regulon
Regulator gene: TetR family HTH-type transcriptional regulator
